Morphological and metabolic characteristics of the EntAcro10 and EntAcro1 symbionts of attine fungus-growing ants
Reconstructing the functions of endosymbiotic Mollicutes in fungus-growing ants. Panagiotis Sapountzis, et al. eLife. 2018;7:e39209. PMC6245734, F2

(a) Schematic EntAcro10 cell with pink arrows representing KEGG pathway reconstructions based on intact genes coding for proteins metabolizing specific compounds and pink rectangles crossing the plasma membrane representing predicted transporter genes that import metabolites from the ant gut lumen where fungal biomass and imbibed fluids are digested (cf symbols next to the transporter rectangles). GlcNAc is present in fungal tissues () or plant material that may have been decomposed by the fungal cultivar, citrate and glucose/fructose are present in fruit juice and possibly plant sap that ants drink (; ), arginine is mainly provided by the ingested fungal tissues or juices from leaves and fruits (; ; ; ), and glycerol is commonly available in the cytoplasm of eukaryote cells (; ; ; ). Dotted lines between metabolic products represent intermediate genes and other metabolic products not shown. Arginine metabolism produces NH3, which will be excreted and help the bacteria survive the acidic conditions () to end up in the fecal droplets used to manure the ants fungus-garden. The bacterial cell shape and the estimated size (scale bars) were obtained using TEM data from a previous study (). (b) Schematic representation of the EntAcro1 cell with the functional KEGG pathway reconstructions and predicted transporters inferred from the EntAcro1 genome that are identical to EntAcro10 in panel ‘a’ as pink arrows. Unique additional pathways and transporters only found in EntAcro1 are drawn in green, and include the anaerobic citrate fermentation pathway, which produces acetate that can be taken up by ant cells, and the GlcNAc pathway that results in byproducts that can enter glycolysis in the bacterial cells.
